Operon: ybcK
Species: Escherichia coli K-12 MG1655
Database: RegulonDB 14.5
Location: 568902-570428, forward strand
Promoter sequences: the transcription start is the capital letter

Genes in order:
1. ybcK (b0544): DLP12 prophage; putative recombinase YbcK

Transcription units:
- ybcK; activated by Nac. Weak evidence.
